SHC-mediated cascade:FGFR3

Organism: Homo sapiens
Source: Reactome R-HSA-5654704

Part of: Downstream signaling of activated FGFR3

The exact role of SHC1 in FGFR signaling remains unclear. Numerous studies have shown that the p46 and p52 isoforms of SHC1 are phosphorylated in response to FGF stimulation, but direct interaction with the receptor has not been demonstrated. Co-precipitation of p46 and p52 with the FGFR2 IIIc receptor has been reported, but this interaction is thought to be indirect, possibly mediated by SRC. Consistent with this, co-precipitation of SHC1 and FGFR1 IIIc is seen in mammalian cells expressing v-SRC. The p66 isoform of SHC1 has also been co-precipitated with FGFR3, but this occurs independently of receptor stimulation, and the p66 isoform not been shown to undergo FGF-dependent phosphorylation. SHC1 has been shown to associate with GRB2 and SOS1 in response to FGF stimulation, suggesting that the recruitment of SHC1 may contribute to activation of the MAPK cascade downstream of FGFR.
PMID: 18840094, 15863030, 9045692, 9480847, 7559490, 8264585

Steps in order:

Reaction 1: Activated FGFR3 binds SHC1
Although a role for SHC1 in FGF signalling has been implicated in many studies, it is not clear that SHC1 interacts directly with the receptor.
Equation: Activated FGFR3 [plasma membrane] + SHC1 p46,p52 [cytosol] -> Activated FGFR3:SHC1 [plasma membrane]
Where:
  Activated FGFR3 = any of Activated FGFR3b homodimer, Activated FGFR3c homodimer
  Activated FGFR3b homodimer = complex of 2 FGFR3b-binding FGFs, HS, 2 p-6Y-FGFR3b
  FGFR3b-binding FGFs = any of FGF1, FGF8-1, FGF9, FGF17-1, FGF18, FGF20
  HS = heparan sulfate
  p-6Y-FGFR3b: with O4'-phospho-L-tyrosine at 579, O4'-phospho-L-tyrosine at 649, O4'-phospho-L-tyrosine at 650, O4'-phospho-L-tyrosine at 726, O4'-phospho-L-tyrosine at 762, O4'-phospho-L-tyrosine at 772
  Activated FGFR3c homodimer = complex of 2 FGFR3c-binding FGFs, HS, 2 p-6Y-FGFR3c
  FGFR3c-binding FGFs = any of FGF1, FGF2(143-288), FGF4, FGF5-1, FGF8-1, FGF9, FGF16, FGF17-1, FGF18, FGF20, GalNAc-T178-FGF23(25-251)
  GalNAc-T178-FGF23(25-251): with O-(N-acetylamino)galactosyl-L-threonine at 178
  p-6Y-FGFR3c: with O4'-phospho-L-tyrosine at 577, O4'-phospho-L-tyrosine at 647, O4'-phospho-L-tyrosine at 648, O4'-phospho-L-tyrosine at 724, O4'-phospho-L-tyrosine at 760, O4'-phospho-L-tyrosine at 770
  SHC1 p46,p52 = any of SHC1-3, SHC1-2
  Activated FGFR3:SHC1 = complex of Activated FGFR3, SHC1 p46,p52
PMID: 18840094, 9045692, 9480847, 7559490
Follows, from another pathway: Autocatalytic phosphorylation of FGFR3b (in FGFR3b ligand binding and activation); Autocatalytic phosphorylation of FGFR3c (in FGFR3c ligand binding and activation)
Leads to: step 2

Reaction 2: Activated FGFR3 phosphorylates SHC1
The p46 and p53 isoforms of SHC1 have been shown to be phosphorylated upon FGF stimulation. Three consensus RTK phosphoryation sites are present in SHC1, although phosphorylation of these specific tyrosine residues has not been explicitly demonstrated in response to FGF stimulation. In contrast, the p66 isoform of SHC1 does not appear to undergo FGF-dependent phosphorylation.
Equation: Activated FGFR3:SHC1 [plasma membrane] + 3 ATP [cytosol] -> 3 ADP [cytosol] + Activated FGFR3:pY-SHC1 [plasma membrane]
Catalyst: Activated FGFR3:SHC1 [plasma membrane], protein tyrosine kinase activity (EC 2.7.10.2)
Where:
  Activated FGFR3:pY-SHC1 = complex of Activated FGFR3, p-SHC1 p46,p52
  p-SHC1 p46,p52 = any of p-Y194,Y195,Y272-SHC1-3, p-Y239,Y240,Y317-SHC1-2
  p-Y194,Y195,Y272-SHC1-3: with O4'-phospho-L-tyrosine at 194, O4'-phospho-L-tyrosine at 195, O4'-phospho-L-tyrosine at 272
  p-Y239,Y240,Y317-SHC1-2: with O4'-phospho-L-tyrosine at 239, O4'-phospho-L-tyrosine at 240, O4'-phospho-L-tyrosine at 317
PMID: 18840094, 9045692, 7559490, 8264585
Leads to: step 3

Reaction 3: Activated FGFR3:p-SHC1 binds GRB2:SOS1
Phosphorylated SHC1 links FGFR to Grb2 (Klint et al. 1995) leading to the formation of a signaling complex including Shc, Grb2 and Sos. Transformation of NIH 3T3 cells with v-Src produced a strong constitutive association of FGFR1 with Shc, Grb2 and Sos (Curto et al. 1998) suggesting Src involvement. Recruitment of Grb2-Sos links FGFR to the Ras pathway.
Equation: GRB2-1:SOS1 [cytosol] + Activated FGFR3:pY-SHC1 [plasma membrane] -> Activated FGFR3:pY-SHC1:GRB2:SOS1 [plasma membrane]
Where:
  GRB2-1:SOS1 = complex of GRB2-1, SOS1
  Activated FGFR3:pY-SHC1:GRB2:SOS1 = complex of GRB2-1:SOS1, Activated FGFR3:pY-SHC1
PMID: 9045692, 9480847, 7559490
Leads to: step 4
Leads on, in another pathway, to: RAS GEFs promote RAS nucleotide exchange (in RAF/MAP kinase cascade)

Reaction 4: Activated FGFR3:p-SHC1:GRB2:SOS1 activates RAS nucleotide exchange
SOS, recruited by GRB2:p-FRS2 to activated FGFR, activates RAS nucleotide exchange from the inactive GDP-bound to the active GTP-bound state.
Equation: p21 RAS:GDP [plasma membrane] + GTP [cytosol] -> GDP [cytosol] + p21 RAS:GTP [plasma membrane]
Catalyst: Activated FGFR3:pY-SHC1:GRB2:SOS1 [plasma membrane], guanyl-nucleotide exchange factor activity
Where:
  p21 RAS:GDP = complex of GDP, mature p21 RAS
  mature p21 RAS = any of S-Farn-Me-PalmS KRAS4A, S-Farn-Me PalmS NRAS, S-Farn-Me-2xPalmS HRAS, S-Farn-Me KRAS4B
  S-Farn-Me-PalmS KRAS4A: with S-farnesyl-L-cysteine methyl ester at 186, S-palmitoyl-L-cysteine at 180
  S-Farn-Me PalmS NRAS: with S-farnesyl-L-cysteine methyl ester at 186, S-palmitoyl-L-cysteine at 181
  S-Farn-Me-2xPalmS HRAS: with S-farnesyl-L-cysteine methyl ester at 186, S-palmitoyl-L-cysteine at 181, S-palmitoyl-L-cysteine at 184
  S-Farn-Me KRAS4B: with S-farnesyl-L-cysteine methyl ester at 185
  p21 RAS:GTP = complex of GTP, mature p21 RAS
PMID: 8493579

Genes (18): FGF1, FGF16, FGF17, FGF18, FGF2, FGF20, FGF23, FGF4, FGF5, FGF8, FGF9, FGFR3, GRB2, HRAS, KRAS, NRAS, SHC1, SOS1